One subsystem of Published model iMP429_fixed, a genome-scale metabolic model of an organism that the file does not name: 1 reaction and 1 gene.
The model file names no subsystems; reactions are grouped by the subsystem or pathway that their identifiers have in BiGG, VMH, KEGG or MetaCyc, so a group may be only a fragment of its pathway.

1. NAPRTase, EC 2.4.2.11
   H+ + Nicotinate + 5-Phospho-alpha-D-ribose 1-diphosphate -> Nicotinate D-ribonucleotide + Diphosphate  (cytosol)
   Genes: stu0226

Subsystem: Nicotinate and nicotinamide metabolism